Pathway figure: Medicinal plants as a potential resource for the discovery of novel structures towards cancer drug resistance treatment
Paper: Medicinal plants as a potential resource for the discovery of novel structures towards cancer drug resistance treatment. Minh Hien Nguyen, et al. Heliyon. 2024 Oct 30;10(20). PMC11530815, F2
Possible Homo sapiens genes, matched automatically to the figure's text: BID, BAD, MTOR, GRB2

Caption: The signaling cascades in Raf/MEK/ERK and PI3K/AKT Pathways
